GDF‐5 signalling pathway and regulation of GDF‐5 expression
Growth differentiation factor 5 in cartilage and osteoarthritis: A possible therapeutic candidate. Kai Sun, et al. Cell Prolif. 2021 Mar;54(3):e12998. PMC7941218, FIGURE 3

The GDF‐5 signalling pathway and regulation of GDF‐5 expression. GDF‐5, binding to its receptors, activates Smad1/5/8 and subsequently form a complex with Smad 4. The complex then translocates into the nucleus, regulating the expression of target genes, such as COL2A1 and ACAN. In addition, GDF‐5 can induce phosphorylation of p38, which promotes nuclear translocation of Trps1, increasing COL2A1 gene expression in the chondrogenic cell line (ATDC5). During OA, the activated canonical Wnt signalling pathway induces the expression of the ECM‐degrading enzymes MMP13 in human chondrocytes, whereas GDF‐5 enhances DKK1 to inhibit this signalling. In addition, transcription factors YAP, SOX11, ZEB1 and PITX1 and microRNAs, miR‐449a and miR‐21, regulate GDF‐5 expression. Extracellular osmolarity, ranging from 380 to 450 mOsm, improves cellular responsiveness to GDF‐5

Automatic matches of the figure's words to Homo sapiens gene names (unchecked): GDF5, MSC, GSK3B, CTNNB1, APC, SMAD4, SMAD5, TRPS1, SOX11, ZEB1, PITX1, COL2A1, MMP13, ACAN
